Mutations in components of niche-signalling pathways lead to “ISC emancipation” and subversion of homeostatic mechanisms
Subversion of Niche-Signalling Pathways in Colorectal Cancer: What Makes and Breaks the Intestinal Stem Cell. Nathalie Sphyris, et al. Cancers (Basel). 2021 Mar;13(5):1000. PMC7957493, F4

Mutations in components of niche-signalling pathways lead to “ISC emancipation” and subversion of homeostatic mechanisms. “ISC emancipation”, whereby ISCs gain autonomy from niche signalling, arises when a mutation either negates ISC dependence on pro-proliferative and pro-survival niche signals, or enables ISCs to evade growth-inhibitory stimuli. From right to left: Amplification of EGFR, activating mutations in KRAS (KRASG12D), BRAF (BRAFV600E), or PIK3CA (which encodes PI3K), and PTEN loss-of-function mutations can stimulate MEK/ERK signalling, leading to increased proliferation and survival. The aberrant activation of Wnt signalling during CRC progression is associated with: (1) RSPO2/3 gene fusions that elevate RSPO levels in the TME, (2) epigenetic silencing of genes encoding secreted Wnt antagonists (WNT-ligand antagonists: SFRP1–5 and WIF1; WNT-receptor antagonists: DKK1–4), (3) loss-of-function mutations in negative feedback regulators of the Wnt pathway, such as APC, ZNRF3, RNF43, or Axin2, or (4) activating mutations in CTNNB1 (which encodes β-catenin). The pro-proliferative Wnt-target genes MYC and CCND1 are typically overexpressed, whereas ISC-associated genes are often methylated in aggressive human tumours. Mutations in KRAS or APC correlate with increased crypt fission. Often found in human polyposis syndromes, disruption of BMP gradients (through overexpression of GREM1 or the acquisition of mutations in BMPR1A) leads to the formation of ectopic crypts and polyps. SMAD4 deletion/mutation and/or deregulated TGFβ signalling are further associated with niche independence, EMT, metastasis, and therapy resistance. An inflammatory drive exacerbates tumour progression, with activated CAFs and infiltrating tumour-associated populations elaborating multiple cytokines, including TGFβ, IL11, HGF, OPN, SDF1, and IL17A, which stimulate Wnt/β-catenin signalling and confer aggressive traits. Activation of Notch signalling in advanced tumours is associated with elevated levels of NOTCH1 and HES1, and inactivation of FBXW7, impairing NICD degradation. The Notch and BMP pathways synergize in a SMAD5-dependent manner to induce EMT, and BMPs activate Wnt/β-catenin signalling in the context of SMAD4-deficiency. Grey colouring indicates suppression/inactivation, multiplicity of symbols and/or red denote aberrant upregulation/activation, asterisks signify unspecified mutations, and circled P indicates phosphorylation. Solid arrows indicate direct activation, dashed arrows signify multiple intermediary steps, and lines ending with a bar denote inhibition. CAFs, cancer-associated fibroblasts; ECM, extracellular matrix; EMT, epithelial-mesenchymal transition.

Possible Homo sapiens genes, matched automatically to the figure's text: GREM1, SFRP2, SFRP1, SFRP5, SFRP4, BMP2, HGF, IL17A, BMP4, EGF, RNF43, IL17RA, CD44, APC, GSK3B, AXIN2, PTEN, NOTCH1, FBXW7, SMAD4, HES1, RHO, ASCL2, MYC, LGR5, SNAI2
